Vascular Calcification: The Pivotal Role of Pyruvate Dehydrogenase Kinase 4
Mechanisms of Vascular Calcification: The Pivotal Role of Pyruvate Dehydrogenase Kinase 4. Jaechan Leem, et al. Endocrinol Metab (Seoul). 2016 Mar;31(1):52-61. PMC4803561, F1

. The regulatory action of pyruvate dehydrogenase kinase 4 (PDK4) on the signaling pathway downstream of bone morphogenetic protein 2 (BMP2) during vascular calcification. Under calcifying conditions, BMP2 binds to type I and II receptors and triggers formation of a heteromeric complex. After activation by the type II receptors, the type I receptors phosphorylate small mothers against decapentaplegic (SMAD) 1/5/8 to propagate the signal into the cell. SMAD1/5/8 form heteromeric complexes with SMAD4 and move into the nucleus, where they assemble into transcriptional machinery that regulates the expression of osteogenic genes. Under normal conditions, PDK4 is located in the mitochondrial matrix. However, under calcifying conditions, PDK4 may be transported into the cytosol and activate SMAD1/5/8 by direct phosphorylation, leading to the translocation of phosphorylated SMADs into the nucleus for transcriptional regulation of osteogenic genes, thus enhancing BMP2 signaling pathway activity.

Possible Mus musculus genes, matched automatically to the figure's text: Bmp2, Pdk4, Smad4
